Pathway figure: Two faces of DNA oxidation in genomic and functional mosaicism during aging in human neurons
Paper: The two faces of DNA oxidation in genomic and functional mosaicism during aging in human neurons. Michael A. Lodato, et al. Front Aging. 2022;3:991460. PMC9596766, F1
Automatic matches of the figure's words to Homo sapiens gene names (unchecked): OGG1, MUTYH, TET1

Caption: The beneficial and detrimental sides of 8-oxoG on the genome and gene expression. (A). Oxidative stress molecules can change nucleotides by adding oxygen to the molecular structure, such as turning guanine into 8-oxoguanine (8-oxoG). This can occur to free nucleotides, which later intercalate into DNA, or via direct attack of guanosine in DNA. 8-oxoG can easily pair with cytosine, which is indistinguishable from a normal guanine-cytosine pairing. 8-oxo prefers to pair with cytosine, but sterically can form a Hoogsteen base pair with adenine. An 8-oxoG-adenine mispairing is unstable, with adenine preferring to pair with thymine. (B). The presence of 8-oxoG can indirectly promote the demethylation of nearby methylated cytosine (5-mC), via OGG1. OGG1 is the glycosylase in charge of removing 8-oxoG from DNA, but can also partner with TET1, and enhance its enzymatic activity as promoting 5-mC demethylation into forms such as 5-hmC which can promote gene expression changes via epigenetic mechanisms. (C). In a well-regulated system, the presence of 8-oxoG in the genome is efficiently removed from the DNA via the Base Excision Repair pathway. Once 8-oxoG is excised from the DNA, molecules such as APE1 continue to fix the resulting AP site by nicking the phosphate backbone and initiating polymerase-based repair. Thus, the genome is protected from permanent somatic mutational damage. 8-oxoG in such a robust repair environment is limited to having a temporary presence in DNA, which can potentially promote brief changes in OGG1- > TET methylation changes and activation in gene promoters. This can promote the gene expression changes found to be essential in many neurodevelopmental events, such as gross brain development, neuron maturation, circuit development, and synaptic function. It should be noted that in addition to BER, the NER proteins, can play a role in clearing 8-oxoG using glycosylase enzymes like OGG1 (). (D). In a cellular environment with excess oxidative stress, increased 8-oxoG can overwhelm repair machinery. The longer perdurance of 8-oxoG can lead to a greater chance at mispairing with adenine at a rate of ∼30%. This 8-oxoG-adenine lesion can result in the establishment of a permanent somatic mutation in the DNA. This genotoxic mutational damage can accumulate over time and lead to detrimental changes in the brain. An excess of 8-oxoG can potentially also affect OGG1 and TET-mediated cytosine methylation/demethylation balance, which results in dysregulated gene expression. Dysregulated gene expression in concert with accumulating somatic mutations to the genome is associated with age-related changes to the brain, including neuronal function and neurodegenerative disease.
